Glycine biosynthesis in Streptococcus equi subsp. equi (strain 4047)

Class: Amino-acid biosynthesis

Sub-pathway: glycine from L-serine
Step 1 of 1: Serine hydroxymethyltransferase, gene glyA (SEQ_1165), UniProt C0M6L7, EC 2.1.2.1
  (6R)-5,10-methylene-5,6,7,8-tetrahydrofolate + glycine + H2O = (6S)-5,6,7,8-tetrahydrofolate + L-serine [RHEA:15481]
  Cofactors: pyridoxal 5'-phosphate
  Location: Cytoplasm
  Function: Catalyzes the reversible interconversion of serine and glycine with tetrahydrofolate (THF) serving as the one-carbon carrier. This reaction serves as the major source of one-carbon groups required for the biosynthesis of purines, thymidylate, methionine, and other important biomolecules. Also exhibits THF-independent aldolase activity toward beta-hydroxyamino acids, producing glycine and aldehydes, via a retro-aldol mechanism.
  Evidence for the pathway: by sequence model
